# C1S
Organism: Homo sapiens
Identifier: P09871
Protein name: Complement C1s subcomponent

Regulation collected from pathway and interaction resources:
SERPING1 (Plasma protease C1 inhibitor) inhibits C1S [HINT, HPRD, InnateDB, IntAct, KEGG-MEDICUS, SPIKE; PMID 25359215, 28742139, 3756141, 6604523, 9882449, 17488724]
AR (Androgen receptor) regulates transcription of C1S [HTRIdb; PMID 20610535]
STAT1 (Signal transducer and activator of transcription 1-alpha/beta) regulates transcription of C1S [ENCODE-proximal, HOCOMOCO, JASPAR, PAZAR, DoRothEA confidence C; PMID 17558387]
Binding partners, no direction known: C1QA [HPRD, Wang; PMID 10878362]; C1QC [HINT, Wang; PMID 30923526, 31749804]; C1R [BioGRID, HINT, HPRD, IntAct, Lit-BM-17, Wang; PMID 10092586, 12788922, 17996945, 2372546, 2387866, 29311313, 31749804, 33961781, 9477945, 10878362]; C1S [HINT, HPRD, IntAct, Lit-BM-17; PMID 12788922, 23592783, 2387866, 23922389, 29061764, 37120845]; C2 [HINT, InnateDB; PMID 11527969, 2244876, 28742139]

Intercellular roles and location: extracellular, intracellular, receptor, secreted